Target: TSC22D3
Organism: Homo sapiens
Identifier: Q99576
Protein name: TSC22 domain family protein 3

Regulation collected from pathway and interaction resources:
- RAF1 (RAF proto-oncogene serine/threonine-protein kinase) acts on TSC22D3 [HPRD, InnateDB, PhosphoPoint, SPIKE; PMID 12391160, 16189514]
- Signalling regulators without a cited paper, each activates TSC22D3: AKT1, FYN, IKBKB, LCK, MAP2K6 [Wang]; MAPK1, PIM1 [PhosphoNetworks, Wang]
- NR3C1 (Glucocorticoid receptor) induces transcription of TSC22D3 [ExTRI, GOA, NTNU.Curated, ReMap, SIGNOR, DoRothEA confidence D; PMID 17081986, 21641918, 22771494, 23183181, 23717665, 9430225]
- ESR1 (Estrogen receptor) represses transcription of TSC22D3 [ExTRI, NTNU.Curated, PAZAR, RegNetwork, TRED, DoRothEA confidence A; PMID 15336700, 23183181]
- FOXO3 (Forkhead box protein O3) induces transcription of TSC22D3 [ARACNe-GTEx, ExTRI, FANTOM4, NTNU.Curated, SIGNOR, DoRothEA confidence D; PMID 15031210, 15705665]
- AR (Androgen receptor) regulates transcription of TSC22D3 [HTRIdb; PMID 20610535]
- CRTC2 (CREB-regulated transcription coactivator 2) induces transcription of TSC22D3 [SIGNOR; PMID 26652733]
- EPAS1 (Endothelial PAS domain-containing protein 1) regulates transcription of TSC22D3 [PAZAR; PMID 20061373]
- MYC (Myc proto-oncogene protein) induces transcription of TSC22D3 [ExTRI, NTNU.Curated; PMID 22792400]
- POU2F1 (POU domain, class 2, transcription factor 1) regulates transcription of TSC22D3 [FANTOM4, RegNetwork, TRED, DoRothEA confidence A; PMID 15336700]
- USF1 (Upstream stimulatory factor 1) induces transcription of TSC22D3 [ExTRI, NTNU.Curated; PMID 22792400]
- Transcription factors without a cited paper, each regulates transcription of TSC22D3: CEBPA [PAZAR, RegNetwork, TRED, DoRothEA confidence A]
- hsa-miR-182-5p targets the mRNA of TSC22D3 [miRTarBase; PMID 20656788]
- Small molecules without a cited paper, each acts on TSC22D3: 5743 [CancerDrugsDB]
- Binding partners, no direction known: FOS [HPRD, SPIKE; PMID 11397794, 16189514]; HPCAL4 [HPRD, SPIKE; PMID 16189514]; PLEKHF2 [HPRD, SPIKE; PMID 16189514]; TSC22D1 [HINT, SPIKE; PMID 17353931, 33961781, 17145710]

Intercellular roles and location: intracellular